Pathway figure: Box plot representation of the selected serum and urine metabolites from the tryptophan metabolism comparing healthy controls (green; n = 84) with specific CKD stages
Paper: Metabolomics reveals alterations in gut-derived uremic toxins and tryptophan metabolism in feline chronic kidney disease. Laurens Van Mulders, et al. Vet Q. 2025 Jan 2;45(1). PMC11703532, F4

Caption: Box plot representation of the selected serum and urine metabolites from the tryptophan metabolism comparing healthy controls (green; n = 84) with specific CKD stages. Significance levels (*<0.05; **<0.001) for the comparison healthy vs. CKD (all stages) are provided. Clear up- or downward trends in the indole, serotonin and kynurenine pathways are portrayed in accordance with CKD progression from stage 2 (pink; n = 59) to stage 3 (red; n = 29) and 4 (dark red; n = 6). Urine metabolites are normalized to urine creatinine
